CHL1 (Homo sapiens): relations recorded in Comparative Toxicogenomics Database
Gene-to-gene relations here were derived automatically, often by joining two papers through a shared chemical. They need not mean that one gene acts on the other.

CHL1 has its expression controlled by NOG [PMID 27188386]; PPARA [PMID 19710929].
CHL1 has its state changed by ABCB1 [PMID 25728017, 28903495]; ALAD [PMID 16341691, 19515364, 20510440, 28903495, 30025905, 30081045]; ALDH2 [PMID 28212632, 28903495]; BACH1 [PMID 28903495, 36096218]; GCLM [PMID 25728017, 28903495]; GSTT1 [PMID 25728017, 28903495]; HECTD4 [PMID 28212632, 28903495]; MT2A [PMID 22005883, 28903495]; MYL2 [PMID 28212632, 28903495]; SLC11A2 [PMID 25483413, 28903495]; SLC4A7 [PMID 17687451, 28903495]; STIM1 [PMID 24953315, 28903495]; TRPC1 [PMID 24953315, 28903495]; VDR [PMID 19515364, 20692022, 23433214, 28903495].
CHL1 is affected by FR900359 [PMID 37730182]; aflatoxin B1 [PMID 27153756]; amphotericin B [PMID 28534445]; benzo[a]pyrene [PMID 27901495]; bisphenol A [PMID 31601247]; dorsomorphin [PMID 27188386]; ethyl methanesulfonate [PMID 23649840]; formaldehyde [PMID 23649840]; fulvestrant [PMID 31601247]; lead(0) [PMID 28903495]; methyl methanesulfonate [PMID 23649840]; methylmercury chloride [PMID 28001369]; nickel atom [PMID 14575637]; pirinixic acid [PMID 19710929]; testosterone [PMID 33359661]; trichostatin A [PMID 14575637, 24935251, 26272509, 27188386]; valproic acid [PMID 23179753, 24383497, 25979313, 26272509, 27188386, 28001369]; vorinostat [PMID 26272509, 27188386].